somatotropin releasing hormone (1-29)amide, N-acetyl-Tyr(1),Arg(2)-
Bos taurus, Comparative Toxicogenomics Database, MeSH C494378

Effects on cell and tissue processes:
- somatotropin releasing hormone (1-29)amide, N-acetyl-Tyr(1),Arg(2)- affects reactive oxygen species metabolic process, in Pulmonary Artery, Endothelial Cells, Cells, Cultured (PMID 34369038)
- [somatotropin releasing hormone (1-29)amide, N-acetyl-Tyr(1),Arg(2)- affects reactive oxygen species metabolic process] which results in decreased abundance of Reactive Oxygen Species, in Pulmonary Artery, Endothelial Cells, Cells, Cultured (PMID 34369038)
- somatotropin releasing hormone (1-29)amide, N-acetyl-Tyr(1),Arg(2)- inhibits the reaction [[Hydrogen Peroxide affects reactive oxygen species metabolic process] which results in increased abundance of Reactive Oxygen Species], in Pulmonary Artery, Endothelial Cells, Cells, Cultured (PMID 34369038)
